Organism: Homo sapiens
Source: TRRUST v2
Content: regulatory links found by sentence-based text mining and checked by hand

Activated targets (7):
- CFTR (CF transmembrane conductance regulator): PMID 10075672
- IL10 (interleukin 10): PMID 10540320
- MAP1LC3B (microtubule associated protein 1 light chain 3 beta): PMID 20514020
- MITF (melanocyte inducing transcription factor): PMID 12966428, 20068147
- PCSK1 (proprotein convertase subtilisin/kexin type 1): PMID 8999965
- SLC20A1 (solute carrier family 20 member 1): PMID 11722845
- TGFB2 (transforming growth factor beta 2): PMID 11776974

Repressed targets (1):
- CCNA1 (cyclin A1): PMID 12044952

Targets reported both ways (1):
- FTH1 (ferritin heavy chain 1): PMID 17565989

Targets, direction not stated (15):
- BCL2 (BCL2 apoptosis regulator): PMID 10542244
- CGA (glycoprotein hormones, alpha polypeptide): PMID 10341006
- CYP11B1 (cytochrome P450 family 11 subfamily B member 1): PMID 11014212, 11196473
- CYP11B2 (cytochrome P450 family 11 subfamily B member 2): PMID 11196473
- ERBB2 (erb-b2 receptor tyrosine kinase 2): PMID 10698518
- FLT1 (fms related receptor tyrosine kinase 1): PMID 7499271
- GABPA (GA binding protein transcription factor subunit alpha): PMID 10585419
- LDHA (lactate dehydrogenase A): PMID 9632793
- MUC2 (mucin 2, oligomeric mucus/gel-forming): PMID 16227528
- NTS (neurotensin): PMID 7791794
- PLAUR (plasminogen activator, urokinase receptor): PMID 12369939
- SLC22A8 (solute carrier family 22 member 8): PMID 16809478
- TH (tyrosine hydroxylase): PMID 11108136
- TOP2A (DNA topoisomerase II alpha): PMID 12104051
- USP7 (ubiquitin specific peptidase 7): PMID 7642633

Transcription factor: ATF1 (activating transcription factor 1)
